SEO1 (SGD:S000000062)
GO-CAM causal activity model. Organism: Saccharomyces cerevisiae S288C.

Annotated activities:
- SEO1 has allantoate transmembrane transporter activity [PMID 9348664]
- SEO1 has dipeptide transmembrane transporter activity; occurs in plasma membrane; part of dipeptide transport [PMID 40288644]
- SEO1 acts in transmembrane transport [PMID 8893857]
Other statements:
- SEO1 (located in cell periphery) [PMID 26928762]
- SEO1 (located in membrane) [PMID 9348664]